MNXR170346: reaction in the MetaNetX namespace

Reaction: N-terminal N-methyl-L-seryl-L-prolyl-L-lysyl-[protein] (MNXM1090734) + S-adenosyl-L-methionine (MNXM1363767) = N-terminal N,N-dimethyl-L-seryl-L-prolyl-L-lysyl-[protein] (MNXM1090797) + S-adenosyl-L-homocysteine (MNXM1102167)
Not balanced or not checked.
Compounds:
- N-terminal N-methyl-L-seryl-L-prolyl-L-lysyl-[protein] (MNXM1090734; rheaG:13790)
- S-adenosyl-L-methionine (MNXM1363767; chebi:59789), C15H23N6O5S, charge 1, SMILES C[S+](CC[C@H]([NH3+])C(=O)[O-])C[C@H]1O[C@@H](N2C=NC3=C2N=CN=C3N)[C@H](O)[C@@H]1O
- N-terminal N,N-dimethyl-L-seryl-L-prolyl-L-lysyl-[protein] (MNXM1090797; rheaG:13972)
- S-adenosyl-L-homocysteine (MNXM1102167; chebi:57856), C14H20N6O5S, charge 0, SMILES NC1=NC=NC2=C1N=CN2[C@@H]1O[C@H](CSCC[C@H]([NH3+])C(=O)[O-])[C@@H](O)[C@H]1O

The same reaction in each source database:
- Rhea 54716: N-terminal N-methyl-L-seryl-L-prolyl-L-lysyl-[protein] + S-adenosyl-L-methionine = N-terminal N,N-dimethyl-L-seryl-L-prolyl-L-lysyl-[protein] + S-adenosyl-L-homocysteine + H(+)
